p53 signaling pathway in LNCaP cells treated with LEP (1 × 10−6 M)
Analysis of Transcriptome, Selected Intracellular Signaling Pathways, Proliferation and Apoptosis of LNCaP Cells Exposed to High Leptin Concentrations. Marta Szyszka, et al. Int J Mol Sci. 2019 Nov;20(21):5412. PMC6861914, F6

p53 signaling pathway in LNCaP cells treated with LEP (1 × 10−6 M). Expression changes of target genes are mapped by colours; green colour—statistically significant increase in expression, red colour—statistically significant decrease in expression, grey colour—statistically insignificant.

Automatic matches of the figure's words to Homo sapiens gene names (unchecked): CDK4, CDK2, ATM, CD2, ATR, BID, MYC, CASP9, CASP3, APAF1, MDM2, PERP, AIFM2, TSC2, PTEN, COP1, IGFBP3, SIAH1
